Dnajc3 (MGI:MGI:107373)
Organism: Mus musculus
Type: Gene Ontology causal activity model

Annotated activities:
- Dnajc3 acts causally upstream of or within negative regulation of protein kinase activity [sequence similarity: PMID 8666242]
- Dnajc3 has protein kinase inhibitor activity [sequence similarity: PMID 8666242]
Other statements:
- Dnajc3 (located in cytoplasm) [direct assay: PMID 8666242]